One subsystem of iCN718, a genome-scale metabolic model of Acinetobacter baumannii AYE: 8 reactions and 7 genes.

1. Nucleoside-diphosphate kinase (ATP:UDP), EC 2.7.4.6
   ATP C10H12N5O13P3 + UDP C9H11N2O12P2 <=> ADP C10H12N5O10P2 + UTP C9H11N2O15P3  (cytosol)
   Genes: ABAYE_RS16260

2. CTP synthase  NH3, EC 6.3.4.2
   ATP C10H12N5O13P3 + Ammonium + UTP C9H11N2O15P3 => ADP C10H12N5O10P2 + CTP C9H12N3O14P3 + 2 H+ + Phosphate  (cytosol)
   Genes: pyrG [ABAYE_RS08660]

3. Aspartate carbamoyltransferase, EC 2.1.3.2
   L-Aspartate + Carbamoyl phosphate <=> N-Carbamoyl-L-aspartate + H+ + Phosphate  (cytosol)
   Genes: ABAYE_RS12925

4. DHR_1
   N-Carbamoyl-L-aspartate <=> (S)-Dihydroorotate + H2O + H+  (cytosol)
   Genes: ABAYE_RS01175

5. Dihydoorotic acid dehydrogenase (quinone8)
   (S)-Dihydroorotate + Ubiquinone-8 => Orotate C5H3N2O4 + Ubiquinol-8  (cytosol)
   Genes: ABAYE_RS06810

6. Orotate phosphoribosyltransferase, EC 2.4.2.10
   Orotidine 5'-phosphate + Diphosphate <=> Orotate C5H3N2O4 + 5-Phospho-alpha-D-ribose 1-diphosphate  (cytosol)
   Genes: ABAYE_RS01255

7. Dihydroorotic acid (menaquinone-8)
   (S)-Dihydroorotate + Menaquinone 8 => Menaquinol 8 + Orotate C5H3N2O4  (cytosol)
   Genes: ABAYE_RS06810

8. Orotidine-5'-phosphate decarboxylase, EC 4.1.1.23
   H+ + Orotidine 5'-phosphate => CO2 + UMP C9H11N2O9P  (cytosol)
   Genes: ABAYE_RS10515

Genes: ABAYE_RS16260, ABAYE_RS12925, ABAYE_RS06810, ABAYE_RS01255, ABAYE_RS10515, pyrG, ABAYE_RS01175

Subsystem: Pyrimidine metabolism (De novo)